Organism: Homo sapiens
Source: scConnect, family

Members (12):
- ABCA1, ABCA10, ABCA12, ABCA13, ABCA2, ABCA3, ABCA4, ABCA5, ABCA6, ABCA7, ABCA8, ABCA9

Category: ABCA subfamily